ZNF677: innate immunity interactions
Curated in InnateDB. Organism: Homo sapiens.

- ZNF677 interacts with CREB1 (physical association; ZNF677 dna). chromatin immunoprecipitation array, lymphocyte, chronic myeloid leukemia cell line, PMID 18160048